Organism: Homo sapiens
Source: miRTarBase
Content: experimentally tested microRNA to target interactions; genes are those of the organism named

Repressed targets with strong evidence (5):
- IL1R1 (interleukin 1 receptor type 1): ELISA, Luciferase reporter assay, qRT-PCR, Western blotting; PMID 31803183
- KLF9 (KLF transcription factor 9): Luciferase reporter assay, Western blotting, Immunohistochemistry (IHC), In situ hybridization; PMID 31821171
- KRAS (KRas proto-oncogene, GTPase): Luciferase reporter assay, Western blotting; PMID 33192092
- PTPRA (protein tyrosine phosphatase receptor type A): Luciferase reporter assay, Western blotting, Immunohistochemistry (IHC), qRT-PCR, In situ hybridization; PMID 31821171
- SLC25A5 (solute carrier family 25 member 5): Luciferase reporter assay, Microarray, qRT-PCR, Western blot; PMID 23306701

Weak evidence from CLASH, PMID 23622248 (3):
HPS3 RPS27 TMEM25

Weak evidence from HITS-CLIP, PMID 19536157 (1):
ACOX1

Weak evidence from HITS-CLIP, PMID 23313552 (4):
- HNRNPA1 (heterogeneous nuclear ribonucleoprotein A1)
- HNRNPA1L2 (heterogeneous nuclear ribonucleoprotein A1 like 2)
- KCNK6 (potassium two pore domain channel subfamily K member 6)
- TFRC (transferrin receptor)

Weak evidence from HITS-CLIP, PMID 23824327 (4):
CYP24A1 CD99 CFAP251 SRRM4

Weak evidence from HITS-CLIP, PMID 24906430 (1):
- SATB1 (SATB homeobox 1)

Weak evidence from HITS-CLIP, PMID 27418678 (2):
ERVMER34-1 PSMB5

Weak evidence from PAR-CLIP, HITS-CLIP, PMID 21572407 (1):
- ULK1 (unc-51 like autophagy activating kinase 1)

Weak evidence from PAR-CLIP, PMID 20371350 (4):
LMNB1, LRP12, TNIP2, ZNF813

Weak evidence from PAR-CLIP, PMID 21572407 (22):
KBTBD6, ZNF566, MYORG, VAT1, MFAP3, RNF157, FAM217B, AHI1, GDE1, GPRC5B, SIK1, ROBO1, CDKN2AIP, BLOC1S6, ZFX, CLN8, CBY1, PRKACB, CNNM2, LNPEP, TPD52, HECTD2

Weak evidence from PAR-CLIP, PMID 22012620 (5):
AVL9, EEIG2, GJA1, SLC35H1, UNK

Weak evidence from PAR-CLIP, PMID 22100165 (25):
OSBPL8, GLCE, DCAF4, IFFO1, MICA, GASK1B, ZNF354C, CCDC88C, CCDC74B, TMEM132E-DT, CASS4, SORCS2, NUFIP2, ITGA2, RIMKLB, CCDC74A, PRLR, TRIML2, PAK2, RPL7L1, KMT2A, RAP1A, GALNT1, HIP1, TSR1

Weak evidence from PAR-CLIP, PMID 22291592 (2):
GLDN, RPS6KA3

Weak evidence from PAR-CLIP, PMID 23446348 (12):
BIRC5, FOXK2, GHITM, H2AX, HNRNPA3, IFNAR2, MTPAP, OBI1, SHMT1, SLC25A36, SLC25A37, ZNF860

Weak evidence from PAR-CLIP, PMID 23592263 (12):
MKNK2 SLC5A6 UBE2V1 SHOC2 MPRIP PEDS1 PEDS1-UBE2V1 MYO1D BTG2 KIAA0513 H2BC12 RAD51D

Weak evidence from PAR-CLIP, PMID 26701625 (2):
ELFN2 SARS1

microRNA: hsa-miR-636
